ModelSEED biochemistry: compounds

N-caffeoyl O-methyltyramine-4',5'-O-beta-D-diglucopyranoside (cpd46982): formula C30H39NO14, charge 0, mass 637.636; SMILES COc1ccc(CCNC(=O)/C=C/c2ccc(O[C@@H]3O[C@H](CO)[C@@H](O)[C@H](O)[C@H]3O)c(O[C@@H]3O[C@H](CO)[C@@H](O)[C@H](O)[C@H]3O)c2)cc1; InChIKey YSOQMQIJAKZYEB-ZKRRCNPKSA-N; synonyms N-caffeoyl O-methyltyramine-4',5'-O-beta-D-diglucoside; MetaCyc CPD-23492
N-feruloyl tyramine-4'-O-beta-D-glucopyranoside (cpd46983): formula C24H29NO9, charge 0, mass 475.494; SMILES COc1cc(/C=C/C(=O)NCCc2ccc(O)cc2)ccc1O[C@@H]1O[C@H](CO)[C@@H](O)[C@H](O)[C@H]1O; InChIKey JDPZMMGKJNMRBW-WNENLGFLSA-N; synonyms N-feruloyl tyramine-4'-O-beta-D-glucoside; MetaCyc CPD-23482
succinamide (cpd46984): formula C4H8N2O2, charge 0, mass 116.119; SMILES NC(=O)CCC(N)=O; InChIKey SNCZNSNPXMPCGN-UHFFFAOYSA-N; synonyms butanediamide; succinic diamide; MetaCyc CPD-22398
N-coumaroyl tyramine-4,4'-O-beta-D-diglucopyranoside (cpd46985): formula C29H37NO13, charge 0, mass 607.61; SMILES O=C(/C=C/c1ccc(O[C@@H]2O[C@H](CO)[C@@H](O)[C@H](O)[C@H]2O)cc1)NCCc1ccc(O[C@@H]2O[C@H](CO)[C@@H](O)[C@H](O)[C@H]2O)cc1; InChIKey TULNJCSJPZIUPZ-FKNMAGROSA-N; synonyms N-coumaroyl tyramine-4,4'-O-beta-D-diglucoside; MetaCyc CPD-23502
N-feruloyl tyramine 4,4'-O-beta-D-diglucopyranoside (cpd46986): formula C30H39NO14, charge 0, mass 637.636; SMILES COc1cc(/C=C/C(=O)NCCc2ccc(O[C@@H]3O[C@H](CO)[C@@H](O)[C@H](O)[C@H]3O)cc2)ccc1O[C@@H]1O[C@H](CO)[C@@H](O)[C@H](O)[C@H]1O; InChIKey XEHZEBZOVDHTST-ZKRRCNPKSA-N; synonyms N-feruloyl tyramine 4,4'-O-beta-D-diglucoside; MetaCyc CPD-23493
N-decanoyl-L-homoserine lactone (cpd46987): formula C14H25NO3, charge 0, mass 255.356; SMILES CCCCCCCCCC(=O)N[C@H]1CCOC1=O; InChIKey TZWZKDULKILUPV-LBPRGKRZSA-N; MetaCyc CPD-24563
N-hexanoyl-L-homoserine lactone (cpd46988): formula C10H17NO3, charge 0, mass 199.249; SMILES CCCCCC(=O)N[C@H]1CCOC1=O; InChIKey ZJFKKPDLNLCPNP-QMMMGPOBSA-N; MetaCyc CPD-24565
ethyl methyl sulfide (cpd46989): formula C3H8S, charge 0, mass 76.156; SMILES CCSC; InChIKey WXEHBUMAEPOYKP-UHFFFAOYSA-N; synonyms (methylsulfanyl)ethane; MetaCyc CPD-23699
diazaborine (cpd46995): formula C14H13BN2O3S, charge 0, mass 300.14; SMILES Cc1ccc(S(=O)(=O)N2N=Cc3ccccc3B2O)cc1; InChIKey UQIDNSKBUXCODH-UHFFFAOYSA-N; synonyms 2-[(4-methylphenyl)sulfonyl]-2,3,1-benzodiazaborinin-1(2H)-ol; MetaCyc CPD-22388
1,2-dipalmitoyl-3-O-[6-O-(sn-glycerol phospho)-(beta-D-glucopyranosyl-(1->6)-O-beta-D-glucopyranosyl)]-sn-glycerol (cpd46996): formula C50H94O20P, charge -1, mass 1046.254; SMILES CCCCCCCCCCCCCCCC(=O)OC[C@H](CO[C@@H]1O[C@H](CO[C@@H]2O[C@H](COP(=O)([O-])OC[C@H](O)CO)[C@@H](O)[C@H](O)[C@H]2O)[C@@H](O)[C@H](O)[C@H]1O)OC(=O)CCCCCCCCCCCCCCC; InChIKey YBHSNEYIYPPVKI-PEIXMRQFSA-M; MetaCyc CPD-22627
umbilicarate (cpd46999): formula C25H21O10, charge -1, mass 481.435; SMILES COc1cc(O)cc(C)c1C(=O)Oc1cc(C)c(C(=O)Oc2cc(C)c(C(=O)[O-])c(O)c2)c(O)c1; InChIKey RLRCNRNYRSKNOO-UHFFFAOYSA-M; synonyms umbilicaric acid; MetaCyc CPD-25229; reaction: 2 H2O + umbilicarate => 2 H+ + 2 Orsellinate + 2-O-methylorsellinate (rxn60594)
gyrophorate (cpd47003): formula C24H19O10, charge -1, mass 467.408; SMILES Cc1cc(OC(=O)c2c(C)cc(OC(=O)c3c(C)cc(O)cc3O)cc2O)cc(O)c1C(=O)[O-]; InChIKey ATQPZSQVWCPVGV-UHFFFAOYSA-M; synonyms gyrophoric acid; MetaCyc CPD-25029; reaction: 2 H2O + gyrophorate => 2 H+ + 3 Orsellinate (rxn58734)
evernate (cpd47004): formula C17H15O7, charge -1, mass 331.301; SMILES COc1cc(C)c(C(=O)Oc2cc(C)c(C(=O)[O-])c(O)c2)c(O)c1; InChIKey GODLCSLPZIBRMG-UHFFFAOYSA-M; synonyms evernic acid; MetaCyc CPD-25230; reaction: H2O + evernate => H+ + Orsellinate + 3-methylorsellinate (rxn59827)
barbatate (cpd47007): formula C19H19O7, charge -1, mass 359.355; SMILES COc1cc(C)c(C(=O)Oc2cc(C)c(C(=O)[O-])c(O)c2C)c(O)c1C; InChIKey NMKBRSYSHBPUPY-UHFFFAOYSA-M; synonyms barbatic acid; MetaCyc CPD-25047
baeomycesate (cpd47009): formula C19H17O8, charge -1, mass 373.338; SMILES COc1cc(C)c(C(=O)Oc2cc(C)c(C(=O)[O-])c(O)c2C)c(O)c1C=O; InChIKey DUIBXZLCROUOFD-UHFFFAOYSA-M; synonyms baeomycesic acid; MetaCyc CPD-25216
ustilipid (cpd47012): formula C36H64O13, charge 0, mass 704.894; SMILES CCCCCCCCCCCCCCCC(=O)OC1[C@H](OC(=O)CCCCC)[C@H](OC[C@H](O)[C@H](O)CO)O[C@H](COC(C)=O)[C@H]1OC(C)=O; InChIKey IZQDFTKFXTWAAO-RBMOZEJXSA-N; MetaCyc CPD-25646
AAL-toxin TA1 (cpd47016): formula C25H46NO10, charge -1, mass 520.639; SMILES CCC(C)C(O)C(CC(C)CCCCCC(O)C(O)CC(O)C[NH3+])OC(=O)CC(CC(=O)[O-])C(=O)[O-]; InChIKey YKGILJZVMMTMQS-UHFFFAOYSA-M; MetaCyc CPD-22072
5-amino-5-deoxyquinate (cpd47018): formula C7H13NO5, charge 0, mass 191.183; SMILES [NH3+][C@@H]1C[C@](O)(C(=O)[O-])C[C@@H](O)[C@H]1O; InChIKey PUONUMSZEJGUHG-YCHQMNKZSA-N; MetaCyc CPD-21875
2-hydroxy-3-methyl-1,4-naphthoquinone (cpd47020): MetaCyc CPD0-2699
3-hydroxypropanal hydrate (cpd47021): formula C3H8O3, charge 0, mass 92.094; SMILES OCCC(O)O; InChIKey CSIGAEASXSGNKS-UHFFFAOYSA-N; synonyms reuterin hydrate; MetaCyc CPD-21703; reaction: 3-hydroxypropanal hydrate => H2O + 3-Hydroxypropanal (rxn60126)
5-methylbenzimidazole ribotide (cpd47022): formula C13H16N2O4, charge 0, mass 264.28; SMILES Cc1ccc2c(c1)ncn2[C@H]1O[C@H](CO)[C@@H](O)[C@H]1O; InChIKey PJKHTCFQJLNADB-LPWJVIDDSA-N; synonyms N1-(alpha-D-ribosyl)-5-methylbenzimidazole; MetaCyc CPD-24505
L-3-hydroxy-4-trans-decenoyl-CoA (cpd47023): MetaCyc CPD0-2677
4-methylphenyl ribotide (cpd47024): formula C12H16O5, charge 0, mass 240.255; SMILES Cc1ccc(O[C@H]2O[C@H](CO)[C@@H](O)[C@H]2O)cc1; InChIKey GKHAITNNYZPSAV-KKOKHZNYSA-N; synonyms 4-methylphenyl-alpha-D-ribofuranoside; beta-cresolyl-ribotide; MetaCyc CPD-24501
benzimidazole ribotide (cpd47026): formula C12H14N2O4, charge 0, mass 250.254; SMILES OC[C@H]1O[C@H](n2cnc3ccccc32)[C@H](O)[C@@H]1O; InChIKey VQJDOEMQZNKEMJ-KKOKHZNYSA-N; synonyms N1-(alpha-D-ribosyl)-benzimidazole; MetaCyc CPD-24507
5-methoxy-6-methylbenzimidazole ribotide (cpd47028): formula C14H18N2O5, charge 0, mass 294.307; SMILES COc1cc2ncn([C@H]3O[C@H](CO)[C@@H](O)[C@H]3O)c2cc1C; InChIKey RYEVTOMYRUODSG-SYQHCUMBSA-N; synonyms N1-(alpha-D-ribosyl)-5-methoxy-6-methylbenzimidazole; [(2R,3S,4R,5S)-3,4-dihydroxy-5-(5-methoxy-6-methyl-1,3-benzodiazol-1-yl)oxolan-2-yl]methyl; MetaCyc CPD-24503
phenyl ribotide (cpd47029): formula C11H14O5, charge 0, mass 226.229; SMILES OC[C@H]1O[C@H](Oc2ccccc2)[C@H](O)[C@@H]1O; InChIKey WZMSBIOCODYZPT-DBIOUOCHSA-N; synonyms phenyl alpha-D-ribofuranoside; MetaCyc CPD-24508
5-methoxybenzimidazole ribotide (cpd47030): formula C13H16N2O5, charge 0, mass 280.28; SMILES COc1ccc2c(c1)ncn2[C@H]1O[C@H](CO)[C@@H](O)[C@H]1O; InChIKey VROJHADHRPNPLW-LPWJVIDDSA-N; synonyms N1-(alpha-D-ribosyl)-5-methoxybenzimidazole; MetaCyc CPD-24504
2-methyladenine ribotide (cpd47031): formula C11H15N5O4, charge 0, mass 281.271; SMILES Cc1nc(N)c2ncn([C@H]3O[C@H](CO)[C@@H](O)[C@H]3O)c2n1; InChIKey IQZWKGWOBPJWMX-FCKMSMMTSA-N; synonyms 7-alpha-D-ribosyl-2-methyladenine; MetaCyc CPD-24500
methyl 4-aminobutanoate (cpd47034): formula C5H12NO2, charge 1, mass 118.155; SMILES COC(=O)CCC[NH3+]; InChIKey KVQGGLZHHFGHPU-UHFFFAOYSA-O; synonyms 4-aminobutyric acid methyl ester; methyl 4-aminobutyrate; methyl gamma-aminobutyrate; MetaCyc CPD-25884
PLP-D-cycloserine isoxazole (cpd47035): formula C11H12N3O7P, charge -2, mass 328.198; SMILES Cc1ncc(COP(=O)([O-])[O-])c(CNc2co[nH]c2=O)c1O; InChIKey PXWFNGNWQUPGPJ-UHFFFAOYSA-L; MetaCyc CPD-24780; reaction: H+ + PLP-D-cycloserine ketimine => PLP-D-cycloserine isoxazole (rxn58878)
arsenicin-C (cpd47037): formula C3H6As4OS, charge 0, mass 389.826; SMILES C1[As]2C[As]3S[As](C[As]13)O2; InChIKey AIFASANUCMCCLC-UHFFFAOYSA-N; MetaCyc CPD-24403
(S)-flurbiprofen (cpd47040): formula C15H12FO2, charge -1, mass 243.257; SMILES C[C@H](C(=O)[O-])c1ccc(-c2ccccc2)c(F)c1; InChIKey SYTBZMRGLBWNTM-JTQLQIEISA-M; synonyms (2S)-2-(2-fluoro-[1,1'-biphenyl-4-yl])propanoic acid; (2S)-2-(2-fluorobiphenyl-4-yl)propanoic acid; (S)-2-fluoro-alpha-methyl(1,1'-biphenyl)-4-acetic acid; (S)-2-fluoro-alpha-methyl-4-biphenylacetic acid; FLURBIPROFEN; esflurbiprofen; MetaCyc CPD-25141
amfenac (cpd47041): formula C15H12NO3, charge -1, mass 254.265; SMILES Nc1c(CC(=O)[O-])cccc1C(=O)c1ccccc1; InChIKey SOYCMDCMZDHQFP-UHFFFAOYSA-M; synonyms (2-Amino-3-benzoylphenyl)essigsaeure; (2-amino-3-benzoylphenyl)acetic acid; 2-amino-3-benzoylbenzeneacetic acid; amfenaco; amfenacum; MetaCyc CPD-25197
garenoxacin (cpd47043): formula C23H20F2N2O4, charge 0, mass 425.411; SMILES C[C@H]1[NH2+]Cc2cc(-c3ccc4c(=O)c(C(=O)[O-])cn(C5CC5)c4c3OC(F)F)ccc21; InChIKey NJDRXTDGYFKORP-LLVKDONJSA-N; synonyms BMS 284756; BMS-284756; BMS284756; T 3811; T-3811; garenoxacine; garenoxacino; garenoxacinum; MetaCyc CPD-25169
adapalene (cpd47044): formula C28H27O3, charge -1, mass 411.519; SMILES COc1ccc(-c2ccc3cc(C(=O)[O-])ccc3c2)cc1C12CC3CC(CC(C3)C1)C2; InChIKey LZCDAPDGXCYOEH-UHFFFAOYSA-M; synonyms 6-(3-(1-Adamantyl)-4-methoxyphenyl)-2-naphthoic acid; 6-(3-adamantan-1-yl-4-methoxyphenyl)naphthalene-2-carboxylic acid; Adaferin; Differine; adapaleno; adapalenum; MetaCyc CPD-25135
crisaborole (cpd47045): formula C14H10BNO3, charge 0, mass 251.05; SMILES N#Cc1ccc(Oc2ccc3c(c2)COB3O)cc1; InChIKey USZAGAREISWJDP-UHFFFAOYSA-N; synonyms 4-[(1-hydroxy-1,3-dihydro-2,1-benzoxaborol-5-yl)oxy]benzonitrile; AN 2728; AN-2728; AN2728; Crisaborole topical ointment 2%; Eucrisa; MetaCyc CPD-25113
(R)-carprofen (cpd47046): formula C15H11ClNO2, charge -1, mass 272.71; SMILES C[C@@H](C(=O)[O-])c1ccc2c(c1)[nH]c1ccc(Cl)cc12; InChIKey PUXBGTOOZJQSKH-MRVPVSSYSA-M; synonyms (-)-carprofen; (2R)-2-(6-chloro-9H-carbazol-2-yl)propanoic acid; (R)-(-)-carprofen; (R)-2-(3-chloro-9H-carbazol-7-yl)propanoic acid; (R)-2-(6-chloro-9H-carbazol-2-yl)-propionic acid; (R)-6-chloro-alpha-methylcarbazole-2-acetic acid; MetaCyc CPD-25097
cyclopentylamine (cpd47047): formula C5H12N, charge 1, mass 85.149; SMILES [NH3+]C1CCCC1; InChIKey NISGSNTVMOOSJQ-UHFFFAOYSA-O; MetaCyc CPD-22921
tenidap (cpd47048): formula C14H8ClN2O3S, charge -1, mass 320.75; SMILES NC(=O)N1C(=O)/C(=C(\[O-])c2cccs2)c2cc(Cl)ccc21; InChIKey LXIKEPCNDFVJKC-QXMHVHEDSA-M; synonyms (3Z)-5-chloro-3-[hydroxy(2-thienyl)methylidene]-2-oxo-2,3-dihydro-1H-indole-1-carboxamide; (Z)-5-Chloro-3-(alpha-hydroxy-2-thenylidene)-2-oxo-1-indolinecarboxamide; MetaCyc CPD-25062
balsalazide (cpd47049): formula C17H13N3O6, charge -2, mass 355.306; SMILES O=C([O-])CCNC(=O)c1ccc(/N=N/c2ccc(O)c(C(=O)[O-])c2)cc1; InChIKey IPOKCKJONYRRHP-FMQUCBEESA-L; MetaCyc CPD-24877
metamizole (cpd47050): formula C13H16N3O4S, charge -1, mass 310.347; SMILES Cc1c(N(C)CS(=O)(=O)[O-])c(=O)n(-c2ccccc2)n1C; InChIKey LVWZTYCIRDMTEY-UHFFFAOYSA-M; synonyms (antipyrinylmethylamino)methanesulfonic acid; N-(2,3-dimethyl-5-oxo-1-phenyl-3-pyrazolin-4-yl)-N-methylaminomethanesulfonic acid; [(1,5-dimethyl-3-oxo-2-phenyl-2,3-dihydro-1H-pyrazol-4-yl)(methyl)amino]methanesulfonic acid; [(2,3-dihydro-1,5-dimethyl-3-oxo-2-phenyl-1H-pyrazol-4-yl)methylamino]methanesulfonic acid; metamizol; metamizolum; MetaCyc CPD-25194
nitroflurbiprofen (cpd47051): formula C19H20FNO5, charge 0, mass 361.369; SMILES CC(C(=O)OCCCCO[N+](=O)[O-])c1ccc(-c2ccccc2)c(F)c1; InChIKey DLWSRGHNJVLJAH-UHFFFAOYSA-N; synonyms 4-(Nitrooxy)butyl 2-fluoro-alpha-methyl-(1,1'-biphenyl)-4-acetate; 4-(nitrooxy)butyl 2-(2-fluorobiphenyl-4-yl)propanoate; Flurbinitroxybutylester; Nitroxybutyl flurbiprofen; MetaCyc CPD-25166
nepafenac (cpd47052): formula C15H14N2O2, charge 0, mass 254.288; SMILES NC(=O)Cc1cccc(C(=O)c2ccccc2)c1N; InChIKey QEFAQIPZVLVERP-UHFFFAOYSA-N; synonyms 2-(2-amino-3-benzoylphenyl)acetamide; 2-amino-3-benzoylbenzeneacetamide; AHR 9434; AHR-9434; AL 6515; AL-6515; Nevanac; nepafenaco; MetaCyc CPD-25150
zileuton (cpd47053): formula C11H12N2O2S, charge 0, mass 236.288; SMILES CC(c1cc2ccccc2s1)N(O)C(N)=O; InChIKey MWLSOWXNZPKENC-UHFFFAOYSA-N; synonyms (+-)-1-(1-Benzo[b]thien-2-ylethyl)-1-hydroxyurea; 1-[1-(1-benzothien-2-yl)ethyl]-1-hydroxyurea; Leutrol; N-(1-Benzo(b)thien-2-ylethyl)-N-hydroxyurea; N-[1-(benzo[b]thiophen-2-yl)ethyl]-N-hydroxyurea; Zyflo; zileutonum; MetaCyc CPD-25131